Fshr (MGI:MGI:95583)
Organism: Mus musculus
Type: Gene Ontology causal activity model

Annotated activities:
- Fshr has follicle-stimulating hormone receptor activity; occurs in Sertoli cell; occurs in testis [direct assay: PMID 9206032]
- Fshr has follicle-stimulating hormone receptor activity [direct assay: PMID 10330114]
- Fshr has follicle-stimulating hormone receptor activity; occurs in osteoclast [direct assay: PMID 16630814]
- Fshr acts causally upstream of or within sperm DNA condensation [mutant phenotype: PMID 10775161, PMID 14680821]
- Fshr acts causally upstream of or within neuron projection development (occurs in sensory ganglion; occurs in neuron) [mutant phenotype: PMID 12204217]
- Fshr acts causally upstream of or within primary ovarian follicle growth [mutant phenotype: PMID 12801993]
- Fshr acts causally upstream of or within uterus development (results in development of uterus) [mutant phenotype: PMID 10803590]
- Fshr acts causally upstream of or within spermatid development (occurs in testis) [mutant phenotype: PMID 11466221]
- Fshr acts causally upstream of or within regulation of chromosome organization [mutant phenotype: PMID 14680821]
- Fshr acts causally upstream of or within positive regulation of intracellular estrogen receptor signaling pathway [mutant phenotype: PMID 11089565]
- Fshr acts causally upstream of or within regulation of osteoclast differentiation [mutant phenotype: PMID 16630814]
- Fshr acts causally upstream of or within regulation of acetylcholine metabolic process [genetic interaction: PMID 12204217]
- Fshr acts causally upstream of or within regulation of MAPK cascade [mutant phenotype: PMID 12204217]
- Fshr acts causally upstream of or within Sertoli cell proliferation [mutant phenotype: PMID 18403489]
- Fshr acts causally upstream of or within spermatid development [mutant phenotype: PMID 15973687]
- Fshr acts causally upstream of or within adenylate cyclase-inhibiting G protein-coupled receptor signaling pathway (occurs in osteoclast) [direct assay: PMID 16630814]
- Fshr acts causally upstream of or within spermatogenesis [mutant phenotype: PMID 9811848]
- Fshr acts causally upstream of or within follicle-stimulating hormone signaling pathway [direct assay: PMID 10330114]
- Fshr acts causally upstream of or within phospholipase C-activating G protein-coupled receptor signaling pathway [direct assay: PMID 10330114]
- Fshr acts causally upstream of or within regulation of systemic arterial blood pressure [mutant phenotype: PMID 18599597]
- Fshr acts causally upstream of or within ovarian follicle development (results in development of ovary antral follicle) [mutant phenotype: PMID 10803590]
- Fshr acts causally upstream of or within basement membrane organization (occurs in seminiferous tubule epithelium) [mutant phenotype: PMID 9811848]
- Fshr acts causally upstream of or within locomotory behavior [mutant phenotype: PMID 14502087]
- Fshr acts causally upstream of or within regulation of protein phosphorylation (input Nefh) [mutant phenotype: PMID 12204217]
- Fshr acts causally upstream of or within ovarian follicle development (results in development of ovary follicle) [mutant phenotype: PMID 11459817]
- Fshr acts causally upstream of or within regulation of protein phosphorylation [mutant phenotype: PMID 12204217]
- Fshr acts causally upstream of or within ovarian follicle development [mutant phenotype: PMID 12801993]
- Fshr acts causally upstream of or within ovulation cycle process [mutant phenotype: PMID 11089565]
- Fshr acts causally upstream of or within Sertoli cell proliferation (occurs in seminiferous tubule; acts on population of Sertoli cell) [mutant phenotype: PMID 11466221]
- Fshr acts causally upstream of or within intracellular water homeostasis (occurs in Sertoli cell; occurs in seminiferous tubule) [mutant phenotype: PMID 14998910]
- Fshr acts causally upstream of or within adenylate cyclase-modulating G protein-coupled receptor signaling pathway [direct assay: PMID 10330114]
- Fshr acts causally upstream of or within negative regulation of bone resorption [mutant phenotype: PMID 11089565]
- Fshr acts causally upstream of or within Sertoli cell development (occurs in seminiferous tubule; results in development of Sertoli cell) [mutant phenotype: PMID 14998910]
- Fshr acts causally upstream of or within regulation of platelet-derived growth factor receptor signaling pathway [mutant phenotype: PMID 16344272]
- Fshr acts causally upstream of or within regulation of intracellular estrogen receptor signaling pathway [mutant phenotype: PMID 18676690]
- Fshr acts causally upstream of or within regulation of hormone metabolic process [mutant phenotype: PMID 12204217]
Other statements:
- Fshr (located in cell surface (part of osteoclast)) [direct assay: PMID 16630814]